Kinase or kinase group: Aurora B
Species: Caenorhabditis elegans
Database: Phospho.ELM

Substrates and sites (1):
- rec-8 (Meiotic recombination protein rec-8): T625 LFPTPEKRRETSIIAELNLDP; S626 FPTPEKRRETSIIAELNLDPI; PMID 15108802
